fermt2, fermitin family member 2 (Danio rerio)

Lipid-related gene in the LIPID MAPS Proteome Database (LMP011963). Gene ID 553051. UniProt F1Q8X5.

Synonyms: PLEKHC1; im:7145859
Alternate names: fermitin family homolog 2; KIND2; kindlin-2; pleckstrin homology domain containing, family C (with FERM domain) member 1
Disruption Phenotype: Morpholino knockdown results in severe defects in embryonic development. Nearly all embyos display pericardial edema. Most embryos display abnormal body shape and size, defects in heart morphogenesis, impaired mobility, and die at about 7 dpf. The embryonic cardiac muscle and skeletal muscle show defects in the association of the actin-myosin myofibers with the myocyte membrane (PubMed:18174465). Likewise, morpholino knockdown results in defective angiogenesis, with abnormally short and thin vessels and very little blood flow (PubMed:21378273). {ECO:0000269 PubMed:18174465, ECO:0000269 PubMed:21378273}.
Function: Scaffolding protein that enhances integrin activation mediated by TLN1 and/or TLN2, but activates integrins only weakly by itself. Binds to membranes enriched in phosphoinositides. Enhances integrin-mediated cell adhesion onto the extracellular matrix and cell spreading; this requires both its ability to interact with integrins and with phospholipid membranes. Required for the assembly of focal adhesions. Participates in the connection between extracellular matrix adhesion sites and the actin cytoskeleton and also in the orchestration of actin assembly and cell shape modulation. Plays a role in the TGFB1 and integrin signaling pathways. Stabilizes active CTNNB1 and plays a role in the regulation of transcription mediated by CTNNB1 and TCF7L2/TCF4 and in Wnt signaling (By similarity). Required for normal embryonic development, including normal heart morphogenesis and normal angiogenesis. {ECO:0000250, ECO:0000269 PubMed:18174465, ECO:0000269 PubMed:21378273}.
Similarity: Belongs to the kindlin family. {ECO:0000305}.
Similarity: Contains 1 FERM domain. {ECO:0000305}.
Similarity: Contains 1 PH domain. {ECO:0000255 PROSITE- ProRule:PRU00145}.
Subcellular Location: Cytoplasm {ECO:0000250}. Cytoplasm, cell cortex {ECO:0000250}. Cytoplasm, cytoskeleton {ECO:0000250}. Cell junction, focal adhesion {ECO:0000250}. Membrane {ECO:0000250}; Peripheral membrane protein {ECO:0000250}; Cytoplasmic side {ECO:0000250}. Cell projection, lamellipodium membrane {ECO:0000250}; Peripheral membrane protein {ECO:0000250}; Cytoplasmic side {ECO:0000250}. Nucleus {ECO:0000250}. Cytoplasm, myofibril, sarcomere, I band {ECO:0000250}. Cell surface {ECO:0000250}. Note=Colocalizes with actin stress fibers at cell- ECM focal adhesion sites. Colocalizes with integrins at lamellipodia at the leading edge of spreading cells. Binds to membranes that contain phosphatidylinositides (By similarity). {ECO:0000250}.
Reactome pathways: Cell-Cell communication; Cell-extracellular matrix interactions; Cell junction organization
GO function: lipid binding (IEA)
GO process: angiogenesis (IMP); cardiac muscle tissue morphogenesis (IMP); cell adhesion (IEA); cytoskeleton organization (IMP); regulation of cell shape (IEA); Wnt signaling pathway (IEA)
GO component: cell projection (IEA); cytoplasm (IEA); cytoskeleton (IEA); intercalated disc (IMP); nucleus (IEA); plasma membrane (IEA)
Domains: Band 4.1 domain; FERM central domain; FERM, N-terminal; FERM/acyl-CoA-binding protein, 3-helical bundle; Pleckstrin homology domain; Pleckstrin homology-like domain